Regulon: Trp_leader regulon
Species: Shewanella baltica OS155
Database: RegPrecise 3
Biological process: Tryptophan biosynthesis
Regulator family: RF00513
Regulog: Trp_leader - Shewanellaceae
Regulator type: RNA regulatory element
Size: 6 genes in 1 operons
Method: comparative genomics reconstruction; positions are relative to the first gene's start codon

Regulated operons:
- trpE-trpG-trpD-trpC-trpB-trpA. Element: TCATTTGGTGGTGGC... at -205 (score 43.2). Genes: trpE (Sbal_2701): Anthranilate synthase, aminase component (EC 4.1.3.27) # TrpAa; trpG (Sbal_2702): Anthranilate synthase, amidotransferase component (EC 4.1.3.27) # TrpAb; trpD (Sbal_2703): Anthranilate phosphoribosyltransferase (EC 2.4.2.18); trpC (Sbal_2704): Indole-3-glycerol phosphate synthase (EC 4.1.1.48) / Phosphoribosylanthranilate isomerase (EC 5.3.1.24); trpB (Sbal_2705): Tryptophan synthase beta chain (EC 4.2.1.20); trpA (Sbal_2706): Tryptophan synthase alpha chain (EC 4.2.1.20).
